Organism: Homo sapiens

Steps (the source gives no order; links and order are inferred where one step's product is used by another):

1.
Reaction: PLC-gamma (PLCG1) -> PLC-gamma (PLCG1) {active}
Catalyst: G-alpha-q (GNAQ)
Followed by: step 2

2.
Reaction: PIP2 -> IP3 + DAG
Catalyst: PLC-gamma (PLCG1) {active}
Followed by: step 4, step 3

3. Transport
Reaction: calcium -> calcium [cytoplasm]
Catalyst: IP3
Followed by: step 4, step 6

4.
Reaction: PKC -> PKC {active}
Catalyst: calcium [cytoplasm] | DAG
Where:
  PKC = any of PKC-alpha (PRKCA), PKC-beta (PRKCB)
  PKC {active} = any of PKC-alpha (PRKCA), PKC-beta (PRKCB)
Followed by: step 5

5.
Reaction: RAF1 -> RAF1 {active}
Catalyst: PKC {active}
Followed by: step 13

6. Complex assembly
Reaction: CaM + calcium [cytoplasm] -> CaM/Ca ++ {active}
Where:
  CaM = any of Similar to CaM1, Similar to CaM2, CaM1, CaM2 (CAMK2B), CaM3, Similar to CaM3
  CaM/Ca ++ {active} = complex of CaM, calcium
Followed by: step 7

7.
Reaction: Calcineurin -> Calcineurin {active}
Catalyst: CaM/Ca ++ {active}
Where:
  Calcineurin = complex of Calcineurin A alpha (PPP3CA), Calcineurin A gamma (PPP3CC), Calcineurin A beta (PPP3CB)
  Calcineurin {active} = complex of Calcineurin A alpha (PPP3CA), Calcineurin A gamma (PPP3CC), Calcineurin A beta (PPP3CB)
Followed by: step 8

8.
Reaction: NFATc -> NFATc {active} [cytoplasm]
Catalyst: Calcineurin {active}
Where:
  NFATc = any of NFATC1
  NFATc {active} = any of NFATC1
Followed by: step 9

9. Transport
Reaction: NFATc {active} [cytoplasm] -> NFATc {active} [nucleus]

10.
Reaction: RAS (HRAS) + guanosine 5`-triphosphate -> RAS (HRAS) {active} + nucleoside diphosphate
Catalyst: G-alpha-i/G-beta/G-gamma
Where:
  G-alpha-i/G-beta/G-gamma = complex of G-alpha-I (GNAI1), G-gamma (GNGT1), G-beta (GNB1)
Followed by: step 11, step 12

11.
Reaction: RAS (HRAS) {active} + nucleoside diphosphate {active} -> RAS (HRAS) + guanosine 5`-triphosphate
Where:
  nucleoside diphosphate {active} = nucleoside diphosphate
Followed by: step 10

12.
Reaction: RAF1 -> RAF1 {active}
Catalyst: RAS (HRAS) {active}
Followed by: step 13

13.
Reaction: MEK1 (MAP2K1) -> MEK1 (MAP2K1) {active}
Catalyst: RAF1 {active}
Followed by: step 14

14.
Reaction: ERK1 (MAPK3) -> ERK1 (MAPK3) {active}
Catalyst: MEK1 (MAP2K1) {active}
Followed by: step 17, step 15

15.
Reaction: RPS6KA3 -> RPS6KA3 {active}
Catalyst: ERK1 (MAPK3) {active}
Followed by: step 16

16.
Reaction: CREB (CREB1) -> CREB (CREB1) {active}
Location: nucleus
Catalyst: RPS6KA3 {active}

17.
Reaction: ELK-1 (ELK1) -> ELK-1 (ELK1) {active}
Location: nucleus
Catalyst: ERK1 (MAPK3) {active}

18.
Reaction: atp -> cyclic amp
Catalyst: G-alpha-S/AC {form 1}
Where:
  G-alpha-S/AC {form 1} = complex of G-alpha-S (GNAS), AC
Followed by: step 19

19.
Reaction: PKA -> PKA {active}
Catalyst: cyclic amp
Where:
  PKA = complex of PKA regulatory type II alpha (PRKAR2A), PKA regulatory type II beta (PRKAR2B), PKA catalytic gamma (PRKACG), PKA regulatory type I alpha (PRKAR1A), PKA catalytic beta (PRKACB), PKA regulatory type I beta (PRKAR1B)
  PKA {active} = complex of PKA regulatory type II alpha (PRKAR2A), PKA regulatory type II beta (PRKAR2B), PKA catalytic gamma (PRKACG), PKA regulatory type I alpha (PRKAR1A), PKA catalytic beta (PRKACB), PKA regulatory type I beta (PRKAR1B)
Followed by: step 20

20.
Reaction: CREB (CREB1) -> CREB (CREB1) {active}
Location: nucleus
Catalyst: PKA {active}

21.
Reaction: G-alpha-S/AC {form 1} -> G-alpha-S/AC {inactive}
Catalyst: G-alpha-i/G-beta/G-gamma
Where:
  G-alpha-S/AC {inactive} = complex of AC, G-alpha-S (GNAS)

Genes (26): CAMK2B, CREB1, ELK1, GNAI1, GNAQ, GNAS, GNB1, GNGT1, HRAS, MAP2K1, MAPK3, NFATC1, PLCG1, PPP3CA, PPP3CB, PPP3CC, PRKACB, PRKACG, PRKAR1A, PRKAR1B, PRKAR2A, PRKAR2B, PRKCA, PRKCB, RAF1, RPS6KA3

Pathway: signaling pathway from g-protein families
BioCarta (as imported by the Pathway Interaction Database) gpcrpathway